# Ebp (3-beta-hydroxysteroid-Delta(8),Delta(7)-isomerase, Q9JJ46, 1), Rattus norvegicus

Lipid metabolism enzyme curated in SwissLipids (SLP:000001300). Curated reactions: 1.

1. 5alpha-cholesta-8,24-dien-3beta-ol => 5alpha-cholesta-7,24-dien-3beta-ol (RHEA:34000)